5,6-Dihydro-uracil + H2O = Ureido-propanoic acid ( Pyrimidine Nucleotides and Nucleosides metabolism )

Organism: Homo sapiens
Source: INOH (Pathway Commons 12) MI0036719

Steps:

1. Hydrolysis
Reaction: 5,6-Dihydro-uracil + H2O <=> Ureido-propanoic acid
Location: cell
Catalysed by: DPYS
Where:
  Ureido-propanoic acid = N-carbamoyl-beta-alanine
Follows, from another pathway: NADP+ + 5,6-Dihydro-uracil = NADPH + Uracil ( Pyrimidine Nucleotides and Nucleosides metabolism )

Members (1): DPYS